Possible Homo sapiens genes, matched automatically to the figure's text: CDC42

Caption: Cells co-stimulated with mating pheromone and hyperosmotic stress adapt to stress before committing to mating differentiation. Hog1 coordinates mating and stress signals by limiting Fus3 activation through two mechanisms, (1) feedback phosphorylation of Ste50 and (2) feedforward phosphorylation of Rck2. Red lines indicate Hog1 mediated inhibition. Green line indicates the Fus3 positive feedback loop, which is disrupted by Rck2.
Paper: Checkpoints in a Yeast Differentiation Pathway Coordinate Signaling during Hyperosmotic Stress. Michal J. Nagiec, et al. PLoS Genet. 2012 Jan;8(1):e1002437. PMC3252264, F7
Pathway figure: Checkpoints in a Yeast Differentiation Pathway Coordinate Signaling during Hyperosmotic Stress
